Pathway figure: Glial cell modulation of T lymphocytes via the programmed death (PD)-1: PD-L1 pathway
Paper: Glial Cell Expression of PD-L1. Priyanka Chauhan, et al. Int J Mol Sci. 2019 Apr;20(7):1677. PMC6479336, F1
Text mining of the figure suggests these Homo sapiens genes: PDCD1, RPL17, CD274, TRBV20OR9-2, TRA, TRB, TRD, TRG, TNF, IL1B

Caption: Glial cell modulation of T lymphocytes via the programmed death (PD)-1: PD-L1 pathway. (A) Engagement of the PD-1 receptor by its ligand PD-L1 results in functional suppression of brain-infiltrating T-cells. This results in controlled neuroinflammation, suppression of disease severity, and limited bystander tissue damage, but may also support persistent viral infection. (B) Blocking the PD-1: PD-L1 negative checkpoint results in the attack of infected glia by effector T-cells resulting in rapid viral clearance, but it may also promote reactive gliosis, exacerbated neuroinflammation, and disease severity. represents blocking either PD-1 or PD-L1 using inhibitors; indicates blocking the PD-1: PD-L1 pathway; engagement of PD-1 to PD-L1; binding of major histocompatibility complex-antigen (MHC-Ag) to T-cell receptor (TCR).
